4 reactions in ModelSEED biochemistry, ordered through shared intermediates.

1. NAD + 2,3-Dihydroxypropane-1-sulfonate <=> NADH + H+ + 2-Hydroxy-3-oxopropane-1-sulfonate
  2,3-dihydroxypropane-1-sulfonate:NAD+ 3-oxidoreductase, rxn40453; EC 1.1.1.373; dG'0 6.4 +/- 0.3 kcal/mol (eQuilibrator)
2. 6-deoxy-6-sulfo-D-fructose 1-phosphate <=> Glycerone-phosphate + 2-Hydroxy-3-oxopropane-1-sulfonate
  unnamed reaction, rxn42916; EC 4.1.2.57; dG'0 3.4 +/- 0.3 kcal/mol (eQuilibrator)
3. sulfoquinovose <=> 6-deoxy-6-sulfo-D-fructose
  unnamed reaction, rxn48462; EC 5.3.1.31; dG'0 0.2 +/- 1.5 kcal/mol (dGPredictor)
4. ATP + 6-deoxy-6-sulfo-D-fructose <=> ADP + H+ + 6-deoxy-6-sulfo-D-fructose 1-phosphate
  unnamed reaction, rxn41748; EC 2.7.1.184; dG'0 -5.2 +/- 1.5 kcal/mol (dGPredictor)

These steps belong to the MetaCyc pathway sulfoquinovose degradation I.
Classes: Sulfoquinovose Degradation; Sugar Derivative Degradation; Secondary Metabolite Degradation; Degradation/Utilization/Assimilation